Organism: Gallus gallus
Source: miRTarBase
Content: experimentally tested microRNA to target interactions; genes are those of the organism named

Repressed targets with strong evidence (2):
- MDFIC (MyoD family inhibitor domain containing): Luciferase reporter assay; PMID 27178573
- HOXA3 (homeobox A3): Luciferase reporter assay; PMID 27178573

microRNA: gga-miR-130a-3p
